FTSJ3: pathway-derived functional interactions
Reactome functional interaction network. Organism: Homo sapiens.

FTSJ3 acts on [activation] BMS1, DCAF13, DDX47, DDX49, DDX52, DHX37, EMG1, FBL, IMP3, IMP4, KRR1, MPHOSPH10, NOC4L, NOL6, NOP14, NOP56, NOP58, PDCD11, PWP2, RCL1, RRP36, RRP7A, RRP9, SNU13, TBL3, UTP11, UTP14A, UTP18, UTP20, UTP25, UTP3, UTP6, WDR3, WDR36, WDR46.
FTSJ3 is functionally linked, without direction, to [same reaction] FCF1, HEATR1, NIP7, NOL11, RPS11, RPS13, RPS14, RPS15A, RPS16, RPS2, RPS23, RPS24, RPS27, RPS27L, RPS28, RPS3A, RPS5, RPS6, RPS7, RPS8, RPS9, UTP15, UTP4, WDR43, WDR75.